SFPQ (Homo sapiens): relations recorded in Comparative Toxicogenomics Database
Gene-to-gene relations here were derived automatically, often by joining two papers through a shared chemical. They need not mean that one gene acts on the other.

SFPQ controls expression of CYBB [PMID 32066060]; DUOX1 [PMID 32066060]; DUOX2 [PMID 32066060]; NCF2 [PMID 32066060].
SFPQ has its expression controlled by FGF2 [PMID 37664457]; NAT10 [PMID 35877022]; NOG [PMID 27188386].
SFPQ has its state changed by ATOX1 [PMID 15359738, 32278528]; ATP7A [PMID 11350187, 14985339, 15359738, 15467011, 15923132, 21336677 and 5 more]; ATP7B [PMID 15359738, 16549536, 24368744, 24522273, 32278528]; CLDN3 [PMID 15359738, 23053666]; CLDN4 [PMID 15359738, 23053666]; MTHFR [PMID 15359738, 24583748]; OGA; SCO1 [PMID 15359738, 21563821]; SCO2 [PMID 15359738, 21563821, 23345593]; SELENBP1 [PMID 15359738, 23720494]; SLC31A1 [PMID 15359738, 25594011, 32278528]; SLC31A2 [PMID 15359738, 24522273]; SMIM1 [PMID 15359738, 23720494].
SFPQ is affected by (-)-epigallocatechin 3-gallate [PMID 31195006]; 14-Deoxy-11,12-didehydroandrographolide [PMID 22101062]; 17beta-estradiol [PMID 16514628]; 2,4,6-tribromophenol [PMID 31675489]; 2,4-dibromophenyl 2,4,6-tribromophenyl ether [PMID 31675489]; 3',5'-cyclic UMP; 3,3',5,5'-tetrabromobisphenol A [PMID 31675489]; Arsenic [PMID 16835338]; Arsenic Trioxide [PMID 20458559]; Bisphenol B [PMID 32387340]; Copper; Delta(9)-tetrahydrocannabinol [PMID 29691375]; FR900359 [PMID 37730182]; Lactic Acid [PMID 30851411]; N(alpha)-methyl-L-tryptophan [PMID 31054353]; N-methyl-4-phenylpyridinium [PMID 24810058]; Resveratrol [PMID 23557933]; acrolein [PMID 32699268]; afimoxifene [PMID 16514628]; all-trans-retinoic acid [PMID 15498508, 17098229]; alpha-pinene [PMID 32699268]; aristolochic acid A [PMID 33212167]; arsenite(3-) [PMID 22959463]; artenimol; benzo[a]pyrene diol epoxide I [PMID 19150397].
SFPQ is affected by bisphenol A [PMID 29275510, 30816183, 33221593, 33376534, 33670352, 34947998]; bisphenol F [PMID 34186270]; bleomycin A5 [PMID 21040473]; caffeine [PMID 31195006, 35688186]; carmustine [PMID 15980968]; cisplatin [PMID 27594783]; clozapine [PMID 34122009]; cobalt dichloride [PMID 19376846]; copper(II) oxide [PMID 25470785]; copper(II) sulfate [PMID 19549813]; crocidolite asbestos [PMID 25351596]; curcumin [PMID 17198877]; cyclosporin A [PMID 25562108]; decabromodiphenyl ether [PMID 31675489]; dorsomorphin [PMID 27188386]; enzyme inhibitor [PMID 23301498]; formaldehyde [PMID 20655997]; fulvestrant [PMID 16514628]; geldanamycin [PMID 26705709]; iron dichloride [PMID 35984750]; ivermectin [PMID 32959892]; lead(0) [PMID 28903495]; methyl methanesulfonate [PMID 23649840, 26011545]; methylparaben [PMID 31745603]; nickel atom [PMID 14575637, 24768652, 25583101].
SFPQ is affected by nickel sulfate [PMID 18651567]; ozone [PMID 32699268]; paracetamol [PMID 21420995]; polychlorobiphenyl [PMID 21334430]; progesterone [PMID 18037150, 18497975, 20726854]; raloxifene hydrochloride [PMID 16514628]; ribonucleotide; rotenone [PMID 29955902]; silicon dioxide [PMID 25351596]; sodium arsenite [PMID 32066060]; succimer [PMID 26378955]; tamibarotene [PMID 15498508]; tamoxifen [PMID 17098229]; tert-butyl hydroperoxide [PMID 29432895]; thapsigargin [PMID 22378314]; thimerosal [PMID 27188386]; trichostatin A [PMID 14575637]; tunicamycin [PMID 22378314]; valproic acid [PMID 20546886, 23179753, 24383497, 26272509, 27188386, 29154799]; volatile organic compound [PMID 32699268].
SFPQ is in a complex with AGO2; MIR92B.